Automatic matches of the figure's words to Homo sapiens gene names (unchecked): LRP1, C1D, NFKB1, NECTIN1, NR1I2, ATP6AP2, IRF6, HADHA, PLAT

Caption: A model showing how tissue-type plasminogen activator (tPA) may regulate NFκB activation in macrophages. It is assumed that LRP1 ligands include proteins secreted by macrophages, a fraction of which activates cell signaling via the tPA cell-signaling receptor assembly, similar to tPA. This autocrine pathway, involving endogenously produced LRP1 ligands, suppresses NFκB activation resulting from low levels of activation of pattern recognition receptors (PRRs) and other proinflammatory receptors under basal conditions (top left). When an LRP1 antagonist such as LRP receptor-associated protein (RAP) is added, or when Lrp1 is silenced or deleted, cell-signaling via the tPA receptor assembly is aborted, eliminating its activity in maintaining immune quiescence and increasing NFκB activity (top right). In the presence of LRP1, cell-signaling via the tPA receptor assembly, triggered by endogenously produced ligands, is insufficient to neutralize cell-signaling activated by high levels of PRR agonists such as lipopolysaccharide (LPS) (bottom left). Under these conditions, NFκB activation is observed. However, if tPA is administered exogenously, to supplement endogenously produced ligands, even responses triggered by high levels of PRR agonists may be neutralized (bottom right).
Paper: Plasminogen activator receptor assemblies in cell signaling, innate immunity, and inflammation. Steven L. Gonias. Am J Physiol Cell Physiol. 2021 Oct 1;321(4):C721-C734. PMC8560384, F5
Pathway figure: Plasminogen activator receptor assemblies in cell signaling, innate immunity, and inflammation
